A mathematical model

Compartments: c0_0 (size 1)

Species
- H: symbol s0_0; initial 0
- H.H.RA.RA: symbol s0_1; initial 0
- H.H.RB.RB: symbol s0_2; initial 0
- H.RA: symbol s0_3; initial 0
- H.RA.RA: symbol s0_4; initial 0
- H.RB: symbol s0_5; initial 0
- H.RB.RB: symbol s0_6; initial 0
- P: symbol s0_7; initial 60221
- P.H.RA: symbol s0_8; initial 0
- P.H.RB: symbol s0_9; initial 0
- RA: symbol s0_10; initial 30111
- RA.RA: symbol s0_11; initial 0
- RB: symbol s0_12; initial 30111
- RB.RB: symbol s0_13; initial 0

Reactions
1. re0_0_0: RA + RA => RA.RA
   rate = k1 * s0_10 * (s0_10 - 1) * 0.5
   with k1 = 3.32108e-05 second^-1
2. re0_0_1: RA.RA => RA + RA
   rate = k1 * s0_11
   with k1 = 1000 second^-1
3. re0_0_2: RA + H => H.RA
   rate = k1 * s0_10 * s0_0
   with k1 = 1.66054e-05 second^-1
4. re0_0_3: H.RA => RA + H
   rate = k1 * s0_3
   with k1 = 1.5 second^-1
5. re0_0_4: H + RA.RA => H.RA.RA
   rate = k1 * s0_0 * s0_11
   with k1 = 1.66054e-05 second^-1
6. re0_0_5: H.RA.RA => RA.RA + H
   rate = k1 * s0_4
   with k1 = 90 second^-1
7. re0_0_6: H + H.RA.RA => H.H.RA.RA
   rate = k1 * s0_0 * s0_4
   with k1 = 1.66054e-05 second^-1
8. re0_0_7: H.H.RA.RA => H + H.RA.RA
   rate = k1 * s0_1
   with k1 = 90 second^-1
9. re0_0_8: H.RA + H.RA => H.H.RA.RA
   rate = k1 * s0_3 * (s0_3 - 1) * 0.5
   with k1 = 1.66054e-05 second^-1
10. re0_0_9: H.H.RA.RA => H.RA + H.RA
   rate = k1 * s0_1
   with k1 = 100 second^-1
11. re0_0_10: H.RA + P => P.H.RA
   rate = k1 * s0_3 * s0_7
   with k1 = 1.66054e-05 second^-1
12. re0_0_11: P.H.RA => P + H.RA
   rate = k1 * s0_8
   with k1 = 0.02 second^-1
13. re0_0_12: RB + RB => RB.RB
   rate = k1 * s0_12 * (s0_12 - 1) * 0.5
   with k1 = 3.32108e-05 second^-1
14. re0_0_13: RB.RB => RB + RB
   rate = k1 * s0_13
   with k1 = 0.05 second^-1
15. re0_0_14: RB + H => H.RB
   rate = k1 * s0_12 * s0_0
   with k1 = 1.66054e-05 second^-1
16. re0_0_15: H.RB => RB + H
   rate = k1 * s0_5
   with k1 = 1.5 second^-1
17. re0_0_16: H + RB.RB => H.RB.RB
   rate = k1 * s0_0 * s0_13
   with k1 = 1.66054e-05 second^-1
18. re0_0_17: H.RB.RB => RB.RB + H
   rate = k1 * s0_6
   with k1 = 90 second^-1
19. re0_0_18: H + H.RB.RB => H.H.RB.RB
   rate = k1 * s0_0 * s0_6
   with k1 = 1.66054e-05 second^-1
20. re0_0_19: H.H.RB.RB => H + H.RB.RB
   rate = k1 * s0_2
   with k1 = 90 second^-1
21. re0_0_20: H.RB + H.RB => H.H.RB.RB
   rate = k1 * s0_5 * (s0_5 - 1) * 0.5
   with k1 = 1.66054e-05 second^-1
22. re0_0_21: H.H.RB.RB => H.RB + H.RB
   rate = k1 * s0_2
   with k1 = 100 second^-1
23. re0_0_22: H.RB + P => P.H.RB
   rate = k1 * s0_5 * s0_7
   with k1 = 1.66054e-05 second^-1
24. re0_0_23: P.H.RB => P + H.RB
   rate = k1 * s0_9
   with k1 = 0.02 second^-1

This is Dupeux2011_ABAreceptor_Dimer (BioModels MODEL1202030000).

Publication: PMID 21847091

This model is from the article:
A thermodynamic switch modulates abscisic acid receptor sensitivity.
Dupeux F, Santiago J, Betz K, Twycross J, Park SY, Rodriguez L, Gonzalez-Guzman M, Jensen MR, Krasnogor N, Blackledge M, Holdsworth M, Cutler SR, Rodriguez PL, Márquez JA EMBO J. [2011 Oct; Volume: 30 (Issue: 20 )] Page info: 4171-84 21847091 ,
Abstract:
Abscisic acid (ABA) is a key hormone regulating plant growth, development and the response to biotic and abiotic stress. ABA binding to pyrabactin resistance (PYR)/PYR1-like (PYL)/Regulatory Component of Abscisic acid Receptor (RCAR) intracellular receptors promotes the formation of stable complexes with certain protein phosphatases type 2C (PP2Cs), leading to the activation of ABA signalling. The PYR/PYL/RCAR family contains 14 genes in Arabidopsis and is currently the largest plant hormone receptor family known; however, it is unclear what functional differentiation exists among receptors. Here, we identify two distinct classes of receptors, dimeric and monomeric, with different intrinsic affinities for ABA and whose differential properties are determined by the oligomeric state of their apo forms. Moreover, we find a residue in PYR1, H60, that is variable between family members and plays a key role in determining oligomeric state. In silico modelling of the ABA activation pathway reveals that monomeric receptors have a competitive advantage for binding to ABA and PP2Cs. This work illustrates how receptor oligomerization can modulate hormonal responses and more generally, the sensitivity of a ligand-dependent signalling system.